santicizer 148
Rattus norvegicus, Comparative Toxicogenomics Database, MeSH C049807

Santicizer 148 results in decreased expression of mRNA:
- Gabra1, Gad1, Gad2, Grin1, Grin2a, Nefh, Slc6a3, Syn1 (PMID 33078273)

Santicizer 148 results in increased expression of mRNA:
- Grin2c, Il6, Mag, Nes, S100b (PMID 33078273)

Santicizer 148 affects the expression of mRNA:
- Gfap (PMID 33078273)

Effects on cell and tissue processes:
- santicizer 148 results in decreased cellular metabolic process, in Brain, Neurons, Cells, Cultured (PMID 33078273)
